Schematic diagram depicting the potential interactions between EGF, S100A11, and Ca2+signaling pathway in human endometrial cell
Down-Regulation of S100A11, a Calcium-Binding Protein, in Human Endometrium May Cause Reproductive Failure. Xin-Mei Liu, et al. J Clin Endocrinol Metab. 2012 Oct;97(10):3672-3683. PMC3462935, F5

The schematic diagram depicting the potential interactions between EGF, S100A11, and Ca2+signaling pathway in human endometrial cell. EGF, acting through their receptor, up-regulates S100A11, which exerts its roles in calcium uptake and release from calcium store in ER. This cross talk influences some of the calcium-trigged signaling pathways to promote the expression of genes including EGFR, IL-15, and LIF, etc., and further affect immunotolerance, cell proliferation, and endometrial receptivity to implantation, ensuring the successful execution of the implantation process. CaM, Calmodulin; IP3R, inositol trisphosphate receptor; RyR, ryanodine receptor; SERCA, sarco/endoplamic reticulum Ca2+-ATPase.

Text mining of the figure suggests these Homo sapiens genes: EGFR, S100A11, IL15, LIF
Text mining of the figure suggests these Mus musculus genes: Egfr, S100a11, Il15, Lif
